Curated chemical-gene interactions, Comparative Toxicogenomics Database
Organism: Sus scrofa

Interactions in context:
- the compound inhibits the reaction [Iodoacetamide results in increased expression of HSP90B1 protein] (PMID 16920763)
- the compound inhibits the reaction [tert-Butylhydroperoxide results in increased expression of HSP90B1 protein] (PMID 16920763)
- the compound inhibits the reaction [Thapsigargin results in increased cleavage of HSP90B1 protein] (PMID 16920763)
- the compound inhibits the reaction [Vitamin K 3 results in increased expression of HSP90B1 protein] (PMID 16920763)
- the compound inhibits the reaction [Iodoacetamide results in increased expression of HSPA5 protein] (PMID 16920763)
- the compound inhibits the reaction [tert-Butylhydroperoxide results in increased expression of HSPA5 protein] (PMID 16920763)
- the compound inhibits the reaction [Vitamin K 3 results in increased expression of HSPA5 protein] (PMID 16920763)

Compound: PD 150606 (MeSH C100442)
